Suramin
organism not stated, Comparative Toxicogenomics Database, MeSH D013498

Suramin results in decreased activity of protein:
- SIRT1 (PMID 24252177)

Effects on cell and tissue processes:
- Suramin inhibits the reaction [ciglitazone results in increased apoptotic process], in Osteoblasts (PMID 16616945)
